One subsystem of hp26695 (BioModels MODEL2404260001), a genome-scale metabolic model of an unnamed organism: 7 reactions and 11 genes.
The model assigns no subsystems; reactions are grouped by the KEGG pathway of their KEGG reaction, so a group may be only a fragment of its pathway.

- Ethanol + NADP+ ⇌ Acetaldehyde + NADPH + H+ in the cytosol. Alcohol dehydrogenase (ethanol, NADP) (EC 1.1.1.2, 1.1.1.71), encoded by HP1104.
- D-Glycerate 2-phosphate ⇌ H2O + Phosphoenolpyruvate in the cytosol. Enolase (EC 4.2.1.11), encoded by eno [HP0154].
- D-Glycerate 2-phosphate ⇌ 3-Phospho-D-glycerate in the cytosol. Phosphoglycerate mutase (EC 5.4.2.1, 5.4.2.11, 5.4.2.12), encoded by gpmI [HP0974].
- 3-Phospho-D-glycerate + ATP C10H12N5O13P3 ⇌ 3-Phospho-D-glyceroyl phosphate + ADP C10H12N5O10P2 in the cytosol. Phosphoglycerate kinase (EC 2.7.2.3), encoded by pgk [HP1345].
- Glyceraldehyde 3-phosphate + NAD+ + Phosphate ⇌ 3-Phospho-D-glyceroyl phosphate + H+ + NADH in the cytosol. Glyceraldehyde-3-phosphate dehydrogenase (EC 1.2.1.12, 1.2.1.59), encoded by gapA [HP0921] or HP1265 or HP1346.
- Dihydroxyacetone phosphate ⇌ Glyceraldehyde 3-phosphate in the cytosol. Triose-phosphate isomerase (EC 5.3.1.1), encoded by tpiA [HP0194].
- L-Lactate + NAD+ ⇌ H+ + NADH + Pyruvate in the cytosol. L-lactate dehydrogenase (EC 1.1.1.27), encoded by HP0137 and HP0138 and HP0139.

Genes: HP1104, eno, gapA, HP1265, HP1346, pgk, gpmI, tpiA, HP0137, HP0138, HP0139

Subsystem: Glycolysis / Gluconeogenesis